Pathway figure: KEGG pathway related to lncRNA EPB41L4A-AS1
Paper: Integrated Analysis of lncRNA-miRNA-mRNA ceRNA Network Identified lncRNA EPB41L4A-AS1 as a Potential Biomarker in Non-small Cell Lung Cancer. Meiqi Wang, et al. Front Genet. 2020;11:511676. PMC7530329, F4

Caption: The KEGG pathway related to lncRNA EPB41L4A-AS1. (A) RNA transport. (B) MAPK signaling pathway. (C) Transcriptional misregulation in cancer. (D) TNF signaling pathway.
